An enzyme

Reaction
- ATP + N-acetyl-alpha-D-galactosamine = ADP + N-acetyl-alpha-D-galactosamine 1-phosphate

Reactions in KEGG
- N-Acetyl-D-galactosamine + ATP <=> N-Acetyl-alpha-D-galactosamine 1-phosphate + ADP (R08967)

Substrates
- ATP; N-acetyl-alpha-D-galactosamine

Products
- ADP; N-acetyl-alpha-D-galactosamine 1-phosphate

Pathways
- Amino sugar and nucleotide sugar metabolism (map00520)
- Metabolic pathways (map01100)

This enzyme is N-acetylgalactosamine kinase.
EC 2.7.1.157
Class: Transferases > Transferring phosphorus-containing groups > Phosphotransferases with an alcohol group as acceptor
Systematic name: ATP:N-acetyl-alpha-D-galactosamine 1-phosphotransferase
Also called: GALK2; GK2; GalNAc kinase; N-acetylgalactosamine (GalNAc)-1-phosphate kinase; ATP:N-acetyl-D-galactosamine 1-phosphotransferase

Comment
- The enzyme is highly specific for GalNAc as substrate, but has slight activity with D-galactose [2]. Requires Mg2+, Mn2+ or Co2+ for activity, with Mg2+ resulting in by far the greatest stimulation of enzyme activity.

Orthologs
- N-acetylgalactosamine kinase (GALK2, K18674): human GALK2; Arabidopsis GALK

History
- EC 2.7.1.157 created 2005

References
- Pastuszak I et al. Kidney N-acetylgalactosamine (GalNAc)-1-phosphate kinase, a new pathway of GalNAc activation. J Biol Chem 271:20776-82 (1996) PMID:8702831
- Pastuszak I et al. Identification of the GalNAc kinase amino acid sequence. J Biol Chem 271:23653-6 (1996) PMID:8798585
- Thoden JB and Holden HM. The molecular architecture of human N-acetylgalactosamine kinase. J Biol Chem 280:32784-91 (2005) PMID:16006554
